EC 2.4.1.131: GDP-Man:Man3GlcNAc2-PP-dolichol alpha-1,2-mannosyltransferase (BRENDA)
Reaction: 2 GDP-alpha-D-mannose + D-Man-alpha-(1->3)-[D-Man-alpha-(1->6)]-D-Man-beta-(1->4)-D-GlcNAc-beta-(1->4)-D-GlcNAc-diphosphodolichol = 2 GDP + D-Man-alpha-(1->2)-D-Man-alpha-(1->2)-D-Man-alpha-(1->3)-[D-Man-alpha-(1->6)]-D-Man-beta-(1->4)-D-GlcNAc-beta-(1->4)-D-GlcNAc-diphosphodolichol
Class: Transferases > Glycosyltransferases > Hexosyltransferases
Synonyms: Alg11, Alg2 mannosyltransferase, At2G40190, galactomannan deficiency protein 3, GDP-Man:Man3GlcNAc2-PP-dolichol-alpha1,2-mannosyltransferase, GDP-mannose-oligosaccharide-lipid mannosyltransferase, gmd3, guanosine diphosphomannose-oligosaccharide-lipid mannosyltransferase, hALG11, LEW3, mannosyltransferase, guanosine diphosphomannose-oligosaccharide-lipid, oligosaccharide-lipid mannosyltransferase
KEGG pathways: N-Glycan biosynthesis; Various types of N-glycan biosynthesis
MetaCyc pathways: protein N-glycosylation initial phase (eukaryotic)
BRENDA pathways: dolichyl-diphosphooligosaccharide biosynthesis

Protein:
- Sus scrofa, Oryctolagus cuniculus, Bos taurus, Saccharomyces cerevisiae, Arabidopsis thaliana [Spencer 1980, Jensen 1980, Prakash 1984, Cipollo 2002, Gao 2004, Zhang 2009]
- New Zealand white rabbits; Oryctolagus cuniculus [Schutzbach 1980]
- alg11 (O74878); Schizosaccharomyces pombe [Umeda 2000]
- ALG11 (P53954); Saccharomyces cerevisiae, Saccharomyces cerevisiae ATCC 204508 [Absmanner 2010, O'Reilly 2006, Cipollo 2001, Umeda 2000, Ramirez 2017]
- ALG11 (Q2TAA5); Homo sapiens [Rind 2010]

Natural substrates and products:
- involved in asparagine-linked glycosylation, reaction proceeds in the endoplasmatic reticulum, role of the ALG9 step in downstream ER and Golgi N-glycan processing events; Saccharomyces cerevisiae [Cipollo 2002]
- 2 GDP-alpha-D-mannose + alpha-D-Man-(1->3)-[alpha-D-Man-(1->6)]-beta-D-Man-(1->4)-beta-D-GlcNAc-(1->4)-alpha-D-GlcNAc-diphosphodolichol -> 2 GDP + alpha-D-Man-(1->2)-alpha-D-Man-(1->2)-alpha-D-Man-(1->3)-[alpha-D-Man-(1->6)]-beta-D-Man-(1->4)-beta-D-GlcNAc-(1->4)-alpha-D-GlcNAc-diphosphodolichol; Saccharomyces cerevisiae, Saccharomyces cerevisiae ATCC 204508 [Ramirez 2017]
- 2 GDP-alpha-D-mannose + D-Man-alpha-(1->3)-[D-Man-alpha-(1->6)]-D-Man-beta-(1->4)-D-GlcNAc-beta-(1->4)-D-GlcNAc-diphosphodolichol -> 2 GDP + D-Man-alpha-(1->2)-D-Man-alpha-(1->2)-D-Man-alpha-(1->3)-[D-Man-alpha-(1->6)]-D-Man-beta-(1->4)-D-GlcNAc-beta-(1->4)-D-GlcNAc-diphosphodolichol (mannosyltransferase Alg11 carries out two consecutive alpha-1,2-mannosylation steps of the substrate Manalpha1,3-(Manalpha1,6)-Man-beta1,4-GlcNAc-beta1,4-GlcNAc-diphosphodolichol. Biosynthesis of asparagine-linked glycoproteins, which is assembled by the series of membrane-bound glycosyltransferases that comprise the dolichol pathway); Saccharomyces cerevisiae [O'Reilly 2006]
- 2 GDP-alpha-D-mannose + D-Man-alpha-(1->3)-[D-Man-alpha-(1->6)]-D-Man-beta-(1->4)-D-GlcNAc-beta-(1->4)-D-GlcNAc-diphosphodolichol -> 2 GDP + D-Man-alpha-(1->2)-D-Man-alpha-(1->2)-D-Man-alpha-(1->3)-[D-Man-alpha-(1->6)]-D-Man-beta-(1->4)-D-GlcNAc-beta-(1->4)-D-GlcNAc-diphosphodolichol (the biosynthesis of asparagine-linked glycans occurs in an evolutionarily conserved manner with the assembly of the unique lipid-linked oligosaccharide precursor Glc3Man9GlcNAc2-PPDo at the endoplasmic reticulum. The enzyme catalyzes the transfer of two alpha1,2-linked mannose residues from GDP-mannose to Man3GlcNAc2-PP-Dol and subsequently to Man4GlcNAc2-PP-Dol forming the Man5GlcNAc2-PP-Dol intermediate at the cytosolic side of the endoplasmic reticulum before flipping to the luminal side); Saccharomyces cerevisiae [Absmanner 2010]
- GDPmannose + oligosaccharide-lipid acceptor -> GDP + alpha-mannosyl-1,2-oligosaccharide-lipid (biosynthesis of oligosaccharide-lipids); Oryctolagus cuniculus [Schutzbach 1980, Jensen 1980]
- GDPmannose + oligosaccharide-lipid acceptor; comment, then products: involved in biosynthesis of lipid-linked oligosaccharides up to (Man)5-(GlcNAc)2, involved in the production of two 1,2-linked mannosyl residues in mammalian lipid-linked tetradecasaccharide of the structure (Glc)3(Man)9(GlcNAc)2, the major precursor for eukaryotic en-bloc-glycosylation of asparagin-linked glycoproteins GDP + alpha-mannosyl-1,2-oligosaccharide-lipid; Bos taurus [Prakash 1984]

Substrates and products:
- (Man)6-(GlcNAc)2 precursor of enzyme; product: Manalpha(1-2)Manalpha(1-2)Manalpha(1-3)(Manalpha(1-2)Manalpha(1-3)Manalpha(1-6))Manbeta(1-4)GlcNAcbeta(1-4)GlcNAcalpha/beta is the product of the middle-arm terminal alpha1,2-mannosyltransferase Alg9p; Saccharomyces cerevisiae [Cipollo 2002]
- Alg11 mannosyltransferase shows no activity with Man-beta1,4-GlcNAc-beta1,4-GlcNAc-diphosphodolichol; Saccharomyces cerevisiae [O'Reilly 2006]
- chemo-enzymatic synthesis of lipid-linked GlcNAc2Man5 oligosaccharides using recombinant Alg1, Alg2 and Alg11 proteins. Comparison to the reaction of dolichyl-diphosphooligosaccharide-protein glycosyltransferase subunit STT3A (EC 2.4.99.18); Saccharomyces cerevisiae, Saccharomyces cerevisiae ATCC 204508 [Ramirez 2017]
- no substrate: dolichol-phosphat; Oryctolagus cuniculus, Sus scrofa [Schutzbach 1980, Spencer 1980]
- no sugar donor: mannosylphosphoryldolichol; Sus scrofa [Spencer 1980]
- 2 GDP-alpha-D-mannose + D-Man-alpha-(1->3)-(D-Man-alpha-(1->6))-D-Man-beta-(1->4)-D-GlcNAc-beta-(1->4)-D-GlcNAc-diphosphodolichol -> 2 UDP + D-Man-alpha-(1->2)-D-Man-alpha-(1->2)-D-Man-alpha-(1->3)-(D-Man-alpha-(1->6))-D-Man-beta-(1->4)-D-GlcNAc-beta-(1->4)-D-GlcNAc-diphosphodolichol; Oryctolagus cuniculus [Schutzbach 1980]
- 2 GDP-alpha-D-mannose + D-Man-alpha-(1->3)-[D-Man-alpha-(1->6)]-D-Man-beta-(1->4)-D-GlcNAc-beta-(1->4)-D-GlcNAc-diphosphodolichol -> 2 GDP + D-Man-alpha-(1->2)-D-Man-alpha-(1->2)-D-Man-alpha-(1->3)-[D-Man-alpha-(1->6)]-D-Man-beta-(1->4)-D-GlcNAc-beta-(1->4)-D-GlcNAc-diphosphodolichol; Saccharomyces cerevisiae [Absmanner 2010]
- 2 GDP-alpha-D-mannose + D-Man-alpha-(1->3)-[D-Man-alpha-(1->6)]-D-Man-beta-(1->4)-D-GlcNAc-beta-(1->4)-D-GlcNAc-diphosphodolichol -> 2 GDP + D-Man-alpha-(1->2)-D-Man-alpha-(1->2)-D-Man-alpha-(1->3)-[D-Man-alpha-(1->6)]-D-Man-beta-(1->4)-D-GlcNAc-beta-(1->4)-D-GlcNAc-diphosphodolichol (mannosyltransferase Alg11 carries out two consecutive alpha-1,2-mannosylation steps of the substrate Manalpha1,3-(Manalpha1,6)-Man-beta1,4-GlcNAc-beta1,4-GlcNAc-diphosphodolichol); Saccharomyces cerevisiae [O'Reilly 2006]
- GDP-mannose + lipid-linked Manalpha(1-3)Manbeta-GlcNAcbeta-GlcNAc reaction via penta- and hexasaccharide intermediates to a lipid-linked heptasaccharide, presumably multiple mannosyltransferases involved; products: GDP + lipid-linked Manalpha(1-2)Manalpha(1-2)Manalpha(1-3)(Manalpha(1-6))Manbeta-GlcNAcbeta-GlcNAc; Bos taurus [Prakash 1984]
- GDP-mannose + oligosaccharide-lipid acceptor -> GDP + alpha-mannosyl-1,2-oligosaccharide-lipid (acceptor isolated from pig liver; product: heptasaccharide-lipid as product, probably Man5GlcNAc2 as heptasaacharide); Sus scrofa [Spencer 1980]
- GDP-mannose + oligosaccharide-lipid acceptor -> GDP + alpha-mannosyl-1,2-oligosaccharide-lipid (acceptor isolated from pig liver; product: penta-, hexa-, and heptasaccharide as oligosaccharide portion, formed by the stepwise addition of mannose to the growing oligosaccharide chain); Oryctolagus cuniculus [Jensen 1980]
- GDP-mannose + oligosaccharide-lipid acceptor -> GDP + alpha-mannosyl-1,2-oligosaccharide-lipid (acceptor isolated from pig liver; product: presumably a heptasaccharide with a 1,6-linked branched glycosyl unit with 65% of the newly added mannosyl units in a terminal nonreducing position, structure may be Manalpha(1-2)Man-Man(Man(1-6))Man-GlcNAc-GlcNAc); Oryctolagus cuniculus [Schutzbach 1980]
- GDP-mannose + oligosaccharide-lipid acceptor -> GDP + alpha-mannosyl-1,2-oligosaccharide-lipid (oligosaccharide portion: a mixture of trisaccharide and pentasaccharide, acceptor lipids are probably Manbeta-GlcNAc-GlcNAc-pyrophosphoryldolichol and Man2alpha-Manbeta-GlcNAc-GlcNAc-pyrophosphoryldolichol; product: heptasaccharide-lipid as product, probably Man5GlcNAc2 as heptasaacharide); Sus scrofa [Spencer 1980]
- GDP-mannose + oligosaccharide-lipid acceptor -> GDP + alpha-mannosyl-1,2-oligosaccharide-lipid (oligosaccharide-P-P-lipid: major oligosaccharide component is Man2GlcNAc2; product: penta-, hexa-, and heptasaccharide as oligosaccharide portion, formed by the stepwise addition of mannose to the growing oligosaccharide chain); Oryctolagus cuniculus [Jensen 1980]
- GDP-mannose + oligosaccharide-lipid acceptor acceptor isolated from baby hamster kidney cells, i.e. BHK cells; products: GDP + alpha-mannosyl-1,2-oligosaccharide-lipid; Bos taurus [Prakash 1984]
- GDP-mannose + oligosaccharide-lipid acceptor acceptors can be mannose or Man-(GlcNAc)2 to (Man)5-(GlcNAc)2, lipid-linked tetrasaccharide Manalpha(1-3)Manbeta-GlcNAcbeta-GlcNAc, presumably multiple mannosyltransferases involved; products: GDP + alpha-mannosyl-1,2-oligosaccharide-lipid; Bos taurus [Prakash 1984]
- GDPmannose + oligosaccharide-lipid acceptor involved in biosynthesis of lipid-linked oligosaccharides up to (Man)5-(GlcNAc)2, involved in the production of two 1,2-linked mannosyl residues in mammalian lipid-linked tetradecasaccharide of the structure (Glc)3(Man)9(GlcNAc)2, the major precursor for eukaryotic en-bloc-glycosylation of asparagin-linked glycoproteins; products: GDP + alpha-mannosyl-1,2-oligosaccharide-lipid; Bos taurus [Prakash 1984]
- no sugar donor: mannosylphosphorylretinol; products: additional information; Bos taurus [Prakash 1984]

Metals and ions:
- no requirement of divalent cations; Oryctolagus cuniculus, Sus scrofa [Schutzbach 1980, Spencer 1980]
- reaction is independent of the addition of divalent cations; Oryctolagus cuniculus [Schutzbach 1980]
- no requirement of divalent cations; Bos taurus [Prakash 1984]

Activators (+):
- EDTA slight stimulation; Bos taurus [Prakash 1984]
- Endogen lipids soluble in CHCl3/CH3OH, 2:1, activation; Bos taurus [Prakash 1984]

Inhibitors (-):
- less than 15% inhibition at 2 mM: ADP, ATP, UDP, UDP-glucose, UDP-galactose and UDP-N-acetylglucosamine; not inhibited by EDTA; Oryctolagus cuniculus [Schutzbach 1980]
- not inhibited by amphomycin; not inhibited by EDTA; Sus scrofa [Spencer 1980]
- ADP (2 mM, less than 15% inhibition); Oryctolagus cuniculus [Schutzbach 1980]
- ATP (2 mM, less than 15% inhibition); Oryctolagus cuniculus [Schutzbach 1980]
- Ca2+ weak; Bos taurus [Prakash 1984]
- Cu2+ strong; Bos taurus [Prakash 1984]
- deoxycholate; Oryctolagus cuniculus [Schutzbach 1980]
- GDP (0.02 mM, 84% inhibition; 2 mM, 84% inhibition); Oryctolagus cuniculus [Schutzbach 1980]
- GMP (0.02 mM, 30% inhibition; 2 mM, 30% inhibition); Oryctolagus cuniculus [Schutzbach 1980]
- GTP (0.02 mM, 40% inhibition; 2 mM, 40% inhibition); Oryctolagus cuniculus [Schutzbach 1980]
- Mn2+; Bos taurus [Prakash 1984]
- not inhibited by amphomycin; not inhibited by EDTA; Bos taurus [Prakash 1984]
- taurocholate; Oryctolagus cuniculus [Schutzbach 1980]
- UDP (2 mM, less than 15% inhibition); Oryctolagus cuniculus [Schutzbach 1980]
- UDP-galactose (2 mM, less than 15% inhibition); Oryctolagus cuniculus [Schutzbach 1980]
- UDP-glucose (2 mM, less than 15% inhibition); Oryctolagus cuniculus [Schutzbach 1980]
- UDP-N-acetylglucosamine (2 mM, less than 15% inhibition); Oryctolagus cuniculus [Schutzbach 1980]

KM:
- 0.00064 mM for D-Man-alpha-(1->3)-(D-Man-alpha-(1->6))-D-Man-beta-(1->4)-D-GlcNAc-beta-(1->4)-D-GlcNAc-diphosphodolichol (pH 7.0, 37°C); Oryctolagus cuniculus [Schutzbach 1980]
- 0.00064 mM for oligosaccharide-lipid acceptor (based on the assumption of incorporation of only a single mannosyl unit into the product); Oryctolagus cuniculus [Schutzbach 1980]
- 0.0047 mM for GDP-D-mannose (pH 7.0, 37°C); Oryctolagus cuniculus [Schutzbach 1980]
- 0.0047 mM for GDPmannose; Oryctolagus cuniculus [Schutzbach 1980]

Function:
- malfunction (a deletion of the ALG11 gene leads to poor growth and temperature-sensitive lethality, disruption of the ALG11 locus results in Underglycosylation of proteins); Saccharomyces cerevisiae [Cipollo 2001]
- malfunction (a patient with muscular hypotonia, convulsions, developmental retardation, dysmorphic signs and death in infancy, a deficiency of GDP-Man:Man3GlcNAc2-PP-dolichol mannosyltransferase, the human ortholog of Alg11 from yeast, is identified as the molecular cause. The enzymatic malfunction leads to impairment in the elongation of lipid-linked oligosaccharides at the outer leaflet of the endoplasmic reticulum, resulting in CDG-Ip, a congenital disorders of glycosylation. Mutation p.L86S in the endoplasmic reticulum mannosyltransferase hALG11 leads to accumulation of Man3GlcNAc2-PP-dolichol and Man4GlcNAc2-PP-dolichol in the index CDG-Ip patient); Homo sapiens [Rind 2010]
- malfunction (compared with wild-type cells, DELTAalg11 grows poorly and osmotic stabilization by KCl only slightly improved growth. Deletion of ALG11 causes a temperature-sensitive lethality between 32°C and 36°C); Saccharomyces cerevisiae [Absmanner 2010]
- malfunction (gmd3 mutant cannot grow at 37°C. Construction of a plasmid pREP1+/-ALG11HA for the expression of Saccharomyces cerevisiae ALG11 in Schizosaccharomyces pombe and introducing it into gmd3 mutant. The gmd3 mutant, carrying pREP+/-ALG11HA, grows at 37°C, whereas the gmd3 mutant, carrying vector pREP1 alone, does not. The defect in acid phosphatase glycosylation of gmd3 mutant is also suppressed by Saccharomyces cerevisiae ALG11. The gmd3+/alg11+ gene is a functional homologue of the Saccharomyces cerevisiae ALG11 gene); Schizosaccharomyces pombe [Umeda 2000]
- malfunction (mutant lew3, which has a defect in alpha-1,2-mannosyltransferase is deficient in N-glycosylation); Arabidopsis thaliana [Zhang 2009]

Localisation:
- endoplasmic reticulum; Saccharomyces cerevisiae, Arabidopsis thaliana [Cipollo 2001, Zhang 2009]
- endoplasmic reticulum physical interactions between the Alg1, Alg2, and Alg11 mannosyltransferases; Saccharomyces cerevisiae [Gao 2004]
- membrane; Saccharomyces cerevisiae, Arabidopsis thaliana [Absmanner 2010, O'Reilly 2006, Cipollo 2001, Zhang 2009]
- membrane (membrane-bound); Sus scrofa, Oryctolagus cuniculus [Spencer 1980, Jensen 1980]
- membrane membrane-bound; Bos taurus [Prakash 1984]
- microsome; Oryctolagus cuniculus, Bos taurus [Schutzbach 1980, Jensen 1980, Prakash 1984]

Source tissue:
- aorta (intimal layer); Sus scrofa [Spencer 1980]
- filament; Arabidopsis thaliana [Zhang 2009]
- flower (expressed especially in developing stems and flowers); Arabidopsis thaliana [Zhang 2009]
- guard cell; Arabidopsis thaliana [Zhang 2009]
- leaf; Arabidopsis thaliana [Zhang 2009]
- liver; Oryctolagus cuniculus [Schutzbach 1980, Jensen 1980]
- mammary gland lactating mammary tissue; Bos taurus [Prakash 1984]
- root; Arabidopsis thaliana [Zhang 2009]
- sepal; Arabidopsis thaliana [Zhang 2009]
- shoot; Arabidopsis thaliana [Zhang 2009]
- silique; Arabidopsis thaliana [Zhang 2009]
- stem (expressed especially in developing stems and flowers); Arabidopsis thaliana [Zhang 2009]

Post-translational modification:
- no glycoprotein (the protein is predicted to contain four N-linked glycosylation sites, but none appear to be utilized, because Alg11p is insensitive to digestion with endo H); Saccharomyces cerevisiae [Cipollo 2001]

Variants:
- chemo-enzymatic synthesis of lipid-linked GlcNAc2Man5 oligosaccharides using recombinant Alg1 (from yeast, EC 2.4.1.142), Alg2 (from human, EC 2.4.1.257), and Alg11 proteins, chemo-enzymatic synthesis strategy to extend the glycan moiety of synthetic LLO analogues to Dol-PP-GlcNAc2Man5, method, overview; Saccharomyces cerevisiae [Ramirez 2017]
- E318A (mutation has no effect on activity); Saccharomyces cerevisiae [Absmanner 2010]
- E356A (mutation has no effect on activity); Saccharomyces cerevisiae [Absmanner 2010]
- E405/H406A (double mutant no longer supports growth, the loss of activity is not caused by a failure of Alg11 expression); Saccharomyces cerevisiae [Absmanner 2010]
- E405A (mutation causes an underglycosylation of the vacuolar model glycoproteincarboxypeptidase Y); Saccharomyces cerevisiae [Absmanner 2010]
- E405A (mutation causes nearly complete abrogation of product formation); Saccharomyces cerevisiae [O'Reilly 2006]
- E405A/E413 (double mutant no longer supports growth, the loss of activity is not caused by a failure of Alg11 expression); Saccharomyces cerevisiae [Absmanner 2010]
- E405A/E413A (completely inactive mutant enzyme); Saccharomyces cerevisiae [O'Reilly 2006]
- E413A (activity is indistinguishable from that of the wild-type under comparable conditions); Saccharomyces cerevisiae [O'Reilly 2006]
- E413A (mutation has no effect); Saccharomyces cerevisiae [Absmanner 2010]
- F407A (mutation is not detrimental for growth, impairment of glycosylation of the vacuolar model glycoproteincarboxypeptidase Y); Saccharomyces cerevisiae [Absmanner 2010]
- G84A (mutation has no effect on growth and glycosylation of the vacuolar model glycoproteincarboxypeptidase Y); Saccharomyces cerevisiae [Absmanner 2010]
- G84P (mutation reduces growth and glycosylation of the vacuolar model glycoproteincarboxypeptidase Y); Saccharomyces cerevisiae [Absmanner 2010]
- G85A (mutation has no effect on growth and glycosylation of the vacuolar model glycoproteincarboxypeptidase Y); Saccharomyces cerevisiae [Absmanner 2010]
- G85P (mutation reduces growth and glycosylation of the vacuolar model glycoproteincarboxypeptidase Y); Saccharomyces cerevisiae [Absmanner 2010]
- G87A (mutation has no effect on growth and glycosylation of the vacuolar model glycoproteincarboxypeptidase Y); Saccharomyces cerevisiae [Absmanner 2010]
- G87P (mutation reduces growth and glycosylation of the vacuolar model glycoproteincarboxypeptidase Y); Saccharomyces cerevisiae [Absmanner 2010]
- H406A (mutation is not detrimental for growth, impairment of glycosylation of the vacuolar model glycoproteincarboxypeptidase Y); Saccharomyces cerevisiae [Absmanner 2010]
- K302A (mutation has no effect on activity); Saccharomyces cerevisiae [Absmanner 2010]
- K319A (mutation causes loss of Alg11 activity); Saccharomyces cerevisiae [Absmanner 2010]
- K322A (mutation has no effect on activity); Saccharomyces cerevisiae [Absmanner 2010]
- K343A (mutation has no effect on activity); Saccharomyces cerevisiae [Absmanner 2010]
- L85A (no effect on Alg11 mannosyltransferase activity); Homo sapiens [Rind 2010]
- L86P (mutant enzyme does not complement the growth deffect of the mutant strain DELTAalgg3 (Saccharomyces cerevisiae)); Homo sapiens [Rind 2010]
- L86S (mutant enzyme slightly complements the growth deffect of the mutant strain DELTAalgg3 (Saccharomyces cerevisiae)); Homo sapiens [Rind 2010]
- V412A (mutation is not detrimental for growth); Saccharomyces cerevisiae [Absmanner 2010]

Subunits:
- x * 63143, calculated from sequence; Saccharomyces cerevisiae [Absmanner 2010, Cipollo 2001]

Molecular weight:
- 63140 Da (calculated from sequence); Saccharomyces cerevisiae [Absmanner 2010, Cipollo 2001]
- 63143 Da (x * 63143, calculated from sequence); Saccharomyces cerevisiae [Absmanner 2010, Cipollo 2001]

pH optimum:
- 6 (assay at); Saccharomyces cerevisiae [Absmanner 2010]
- 6.5-7.5; Oryctolagus cuniculus [Schutzbach 1980]
- 7.2; Saccharomyces cerevisiae [O'Reilly 2006]
- 7.5 (assay at); Saccharomyces cerevisiae [Ramirez 2017]

Temperature optimum:
- 25 °C (assay at); Saccharomyces cerevisiae [Ramirez 2017]
- 26 °C (assay at); Saccharomyces cerevisiae [Absmanner 2010]
- 37 °C; Saccharomyces cerevisiae [O'Reilly 2006]
- 37 °C (assay at); Oryctolagus cuniculus, Sus scrofa [Schutzbach 1980, Spencer 1980, Jensen 1980]

Storage:
- 0-4°C, solubilized enzyme, at least 2 weeks, stable; Oryctolagus cuniculus [Schutzbach 1980]
- 0°C, partially purified enzyme, 5 days, stable; Oryctolagus cuniculus [Schutzbach 1980]
- 4°C, solubilized enzyme, 2 weeks: about 40% loss of activity, 7 days: about 20% loss of activity; Bos taurus [Prakash 1984]

Cloning:
- ALG9 gene encodes a middle-arm terminal alpha1,2-mannosyltransferase Alg9p; Saccharomyces cerevisiae [Cipollo 2002]
- construction of a plasmid pREP1+/-ALG11HA for the expression of Saccharomyces cerevisiae ALG11 in Schizosaccharomyces pombe and introducing it into gmd3 mutant. The gmd3 mutant, carrying pREP+/-ALG11HA, grows at 37°C, whereas the gmd3 mutant, carrying vector pREP1 alone, does not. The defect in acid phosphatase glycosylation of gmd3 mutant is also suppressed by Saccharomyces cerevisiae ALG11. The gmd3+/alg11+ gene is a functional homologue of the Saccharomyces cerevisiae ALG11 gene; Saccharomyces cerevisiae [Umeda 2000]
- gene ALG11, recombinant expression of N-terminally His10-tagged enzyme in Escherichia coli strain BL21-Gold (DE3); Saccharomyces cerevisiae [Ramirez 2017]
- overexpression in Escherichia coli. Two Alg2 constructs are expressed and isolated, one with the N-terminal TRX domain and C-terminal His and V5 epitope tags and the other with only an N-terminal His tag; Saccharomyces cerevisiae [O'Reilly 2006]
- retroviral expression of human wild-type and mutated ALG11 cDNA in patient-derived fibroblasts as well as using a yeast alg11 deletion strain as a heterologous expression system for hALG11 variants; Homo sapiens [Rind 2010]
- transformation of the LEW3 gene into the yeast mutant alg11, which exhibits a lowtemperature-sensitive phenotype and grows slowly at and below 30°C but normally at 37°C. Expression of LEW3 partially complements the slow-growth phenotype of the yeast mutant alg11, suggesting that the plant ALG11 homolog is able to partially substitute for the function of ALG11 in yeast; Arabidopsis thaliana [Zhang 2009]

Purification:
- partial; Oryctolagus cuniculus [Schutzbach 1980]
- recombinant N-terminally His10-tagged enzyme ALG11 from Escherichia coli strain BL21-Gold (DE3) by nickel affinity chromatography, tag cleavage by TEV protease, and gel filtration; Saccharomyces cerevisiae [Ramirez 2017]
- solubilized with 0.15% v/v Nonidet P-40, partial; Oryctolagus cuniculus [Schutzbach 1980]

Names used:
- Alg11; Saccharomyces cerevisiae, Schizosaccharomyces pombe [Absmanner 2010, O'Reilly 2006, Cipollo 2001, Umeda 2000, Ramirez 2017]
- Alg2 mannosyltransferase; Saccharomyces cerevisiae [Gao 2004]
- At2G40190; Arabidopsis thaliana [Zhang 2009]
- galactomannan deficiency protein 3; Schizosaccharomyces pombe [Umeda 2000]
- GDP-Man:Man3GlcNAc2-PP-dolichol-alpha1,2-mannosyltransferase; Homo sapiens [Rind 2010]
- gmd3; Schizosaccharomyces pombe [Umeda 2000]
- hALG11; Homo sapiens [Rind 2010]
- LEW3; Arabidopsis thaliana [Zhang 2009]

Organism:
- cow; Bos taurus [Prakash 1984]

pH Optimum:
- 6.8 7.6 broad; Bos taurus [Prakash 1984]

References:
[Schutzbach 1980] Schutzbach, J.S.; Springfield, J.D.; Jensen, J.W. The biosynthesis of oligosaccharide-lipids. Formation of an alpha-1,2-mannosyl-mannose linkage (1980), J. Biol. Chem., 255, 4170-4175.
[Spencer 1980] Spencer, J.P.; Elbein, A.D. Transfer of mannose from GDP-mannose to lipid-linked oligosaccharide by soluble mannosyl transferase (1980), Proc. Natl. Acad. Sci. USA, 77, 2524-2527.
[Jensen 1980] Jensen, J.W.; Springfield, J.D.; Schutzbach, J.S. The biosynthesis of oligosaccharide-lipids. Isolation of an oligosaccharide-P-P-lipid acceptor (1980), J. Biol. Chem., 255, 11268-11272.
[Prakash 1984] Prakash, C.; Katial, A.; Kang, M.S.; Vijay, I.K. Solubilization of mannosyltransferase activities for the biosynthesis of mammary glycoproteins. Elongation of tetrasaccharide-lipid to heptasaccharide-lipid by a solubilized enzyme preparation (1984), Eur. J. Biochem., 139, 87-93.
[Cipollo 2002] Cipollo, J.F.; Trimble, R.B. The Saccharomyces cerevisiae alg12delta mutant reveals a role for the middle-arm alpha1,2Man- and upper-arm alpha1,2Manalpha1,6Man-residues of Glc(3)Man(9)GlcNAc(2)-PP-Dol in regulating glycoprotein glycan processing in the endoplasmic reticulum and Golgi apparatus (2002), Glycobiology, 12, 749-762.
[Gao 2004] Gao, X.D.; Nishikawa, A.; Dean, N. Physical interactions between the Alg1, Alg2, and Alg11 mannosyltransferases of the endoplasmic reticulum (2004), Glycobiology, 14, 559-570.
[Absmanner 2010] Absmanner, B.; Schmeiser, V.; Kämpf, M.; Lehle, L. Biochemical characterization, membrane association and identification of amino acids essential for the function of Alg11 from Saccharomyces cerevisiae, an alpha1,2-mannosyltransferase catalysing two sequential glycosylation steps in the formation of the lipid-linked core oligosaccharide (2010), Biochem. J., 426, 205-217.
[O'Reilly 2006] O'Reilly, M.K.; Zhang, G.; Imperiali, B. In vitro evidence for the dual function of Alg2 and Alg11: essential mannosyltransferases in N-linked glycoprotein biosynthesis (2006), Biochemistry, 45, 9593-9603.
[Rind 2010] Rind, N.; Schmeiser, V.; Thiel, C.; Absmanner, B.; Lübbehusen, J.; Hocks, J.; Apeshiotis, N.; Wilichowski, E.; Lehle, L.; Körner, C. A severe human metabolic disease caused by deficiency of the endoplasmatic mannosyltransferase hALG11 leads to congenital disorder of glycosylation-Ip (2010), Hum. Mol. Genet., 19, 1413-1424.
[Cipollo 2001] Cipollo, J.F.; Trimble, R.B.; Chi, J.H.; Yan, Q.; Dean, N. The yeast ALG11 gene specifies addition of the terminal alpha 1,2-Man to the Man5GlcNAc2-PP-dolichol N-glycosylation intermediate formed on the cytosolic side of the endoplasmic reticulum (2001), J. Biol. Chem., 276, 21828-21840.
[Zhang 2009] Zhang, M.; Henquet, M.; Chen, Z.; Zhang, H.; Zhang, Y.; Ren, X.; van der Krol, S.; Gonneau, M.; Bosch, D.; Gong, Z. LEW3, encoding a putative alpha-1,2-mannosyltransferase (ALG11) in N-linked glycoprotein, plays vital roles in cell-wall biosynthesis and the abiotic stress response in Arabidopsis thaliana (2009), Plant J., 60, 983-999.
[Umeda 2000] Umeda, K.; Yoko-o, T.; Nakayama, K.; Suzuki, T.; Jigami, Y. Schizosaccharomyces pombe gmd3(+)/alg11(+) is a functional homologue of Saccharomyces cerevisiae ALG11 which is involved in N-linked oligosaccharide synthesis (2000), Yeast, 16, 1261-1271.
[Ramirez 2017] Ramirez, A.S.; Boilevin, J.; Lin, C.W.; Ha Gan, B.; Janser, D.; Aebi, M.; Darbre, T.; Reymond, J.L.; Locher, K.P. Chemo-enzymatic synthesis of lipid-linked GlcNAc2Man5 oligosaccharides using recombinant Alg1, Alg2 and Alg11 proteins (2017), Glycobiology, 27, 726-733 .